PLPPR3 (Homo sapiens): relations recorded in HumanCyc
Pathway Commons derived these pairs by rule from the database's reactions. Any PMIDs belong to those reactions, and may not test the pair.

PLPPR3 catalyses a step that follows the step catalysed by GPLD1; NAPEPLD [PMID 16527816]; PLD1 [PMID 20359546]; PLD2; PLD3; PLD4; PLD6.
PLPPR3 catalyses a step that precedes the step catalysed by CEPT1 [PMID 10191259]; DAGLA [PMID 14610053]; DAGLB [PMID 14610053]; LIPE [PMID 8812477]; SELENOI [PMID 17132865].